Drug: Ferristene (USAN)
KEGG drug D04170
Also called: Dynospheres M-035 (TN)

[Efficacy]
Diagnostic aid (paramagnetic)

[Classification]
Anatomical Therapeutic Chemical (ATC) classification > V VARIOUS > V08 CONTRAST MEDIA > V08C MAGNETIC RESONANCE IMAGING CONTRAST MEDIA > V08CB Superparamagnetic contrast media > V08CB02 Ferristene

[Comment]
ATC code: V08CB02

[Cross-references]
CAS: 155773-56-1
PubChem: 47206116
